benzaldehyde
Uraba lugens, Comparative Toxicogenomics Database, MeSH C032175

Effects on cell and tissue processes:
- [benzaldehyde results in increased sensory perception of chemical stimulus] which results in increased positive regulation of neuronal action potential, in Sensilla, Olfactory Receptor Neurons (PMID 25937382)
- benzaldehyde results in increased sensory perception of chemical stimulus, in Sensilla, Olfactory Receptor Neurons (PMID 25937382)
